Ortholog: 2-aminomuconate deaminase
KEGG ortholog K15067
Symbol: amnD
EC: 3.5.99.5

Reactions catalysed
* 2-Aminomuconate + H2O <=> gamma-Oxalocrotonate + Ammonia (R03887)

Pathways
* Tryptophan metabolism (map00380)
* Metabolic pathways (map01100)

Functional classification
* Enzymes > 3. Hydrolases > 3.5  Acting on carbon-nitrogen bonds, other than peptide bonds > 3.5.99  In other compounds > 3.5.99.5  2-aminomuconate deaminase

Cross-references
* GO: 0050540

References
* Takenaka S et al. Complete nucleotide sequence and functional analysis of the genes for 2-aminophenol metabolism from Pseudomonas sp. AP-3. Arch Microbiol 174:265-72 (2000) doi:10.1007/s002030000203
